Proposed mechanisms that underlie endothelin-1/endothelin-type A receptor-mediated nociceptive hypersensitivity in dorsal root ganglion (DRG) neurons from a mouse model of sickle cell disease
Updated mechanisms underlying sickle cell disease-associated pain. Shibin Du, et al. Neurosci Lett. ;712:134471-134471. PMC6815235, F2

Proposed mechanisms that underlie endothelin-1/endothelin-type A receptor-mediated nociceptive hypersensitivity in dorsal root ganglion (DRG) neurons from a mouse model of sickle cell disease. Endothelin-1 (ET1) released from endothelial cells, macrophages, mast cells, or keratinocytes activated endothelin type A (ETA) receptor on nociceptive terminals. ETA receptor activation triggered a G-protein linked signaling cascade, in which the production of diacyl-glycerol (DAG) activated protein kinase C (PKC). The activated PKC induced the activation of the NF-κB signaling pathway to upregulate Nav1.8 channel expression, resulting in an increase in neuronal excitability in primary sensory neurons of sickle cell mice. The activated PKC might also phosphorylate and activate TRPV1 channels. TRPV1 channel activation increased calcium influx, resting membrane potential depolarization, and neuronal excitability in SCD DRG. PLC: phospholipase C; IP3: inositol trisphosphate; TRPV1: transient receptor potential vanilloid 1; NF-κB: nuclear factor kappa-light-chain-enhancer of activated B cells.

Candidate Homo sapiens genes, from OCR of the figure and alias matching: EDN1, TRPV1, RBM8A, SCN10A, GNAQ, GNA11, GNA14, GNA15, HSPG2, PLCE1, PLCZ1, PLCB1, PLCB2, PLCB3, PLCB4, PLCD1, PLCD3, PLCD4, PLCG1, PLCG2, PC, NFKB1
